OptFlux repository model Arabidopsis_core_model: carbon fixation
Organism: Arabidopsis thaliana
2 reactions and 14 genes.

- H2O, water + CO2, carbon dioxide -> H+, proton + Bicarbonate in the cytosol. HCO3 dehydratase (EC 4.2.1.1), encoded by (ACA5 or ACA3 or ACA4 or ACA6 or ACA2 or ACA1) or 8*(BCA3 or CA2).
- H2O, water + CO2, carbon dioxide -> H+, proton + Bicarbonate in the chloroplast. HCO3 dehydratase (EC 4.2.1.1), encoded by (ACA4 or ACA7 or ACA1) or 8*(BCA3 or BCA4 or BCA6 or CA1 or CA2 or BCA5).